Relations of Homo sapiens RPL7AP66 in Comparative Toxicogenomics Database, through Pathway Commons

RPL7AP66 is affected by chloropicrin [PMID 26352163]; methylparaben [PMID 31745603].